DNA topoisomerase 2-beta (TOP2B, UniProt Q02880)

Organism: Homo sapiens
Cofactors: 2 Magnesium
EC: 5.99.1.3

Function
Control of topological states of DNA by transient breakage and subsequent rejoining of DNA strands. Topoisomerase II makes double-strand breaks. Indirectly ivolved in vitamin D- coupled transcription regulation via its association with the WINAC complex, a chromatin-remodeling complex recruited by vitamin D receptor (VDR), which is required for the ligand-bound VDR- mediated transrepression of the CYP27B1 gene